Pygl (MGI:MGI:97829)
Organism: Mus musculus
Type: Gene Ontology causal activity model

Annotated activities:
- Pygl has glycogen phosphorylase activity [GO_REF:0000008, PMID 11960689]
- Pygl acts causally upstream of or within necroptotic process [PMID 19498109]
- Pygl acts causally upstream of or within glycogen metabolic process [PMID 11960689]
- Pygl acts causally upstream of or within response to bacterium [PMID 23012479]
- Pygl has protein binding; input Ripk3 [PMID 19498109]